Cyclomaltodextrin + H2O <=> 1,4-alpha-D-Glucan
KEGG reaction R06160

Equation:
Cyclomaltodextrin + H2O <=> 1,4-alpha-D-Glucan

Compounds:
  H2O (C00001, H2O)

Enzymes:
  cyclomaltodextrinase (EC 3.2.1.54)

Comment:
  Same as: R03122

Cross-references:
  RHEA: 23983
